A drug group

The drug group described above: Milademetan
KEGG drug group DG03270

## Members
* D12621  Milademetan (USAN/INN)
* D12622  Milademetan tosylate (USAN)
